Causal activity model. Organism: Danio rerio.

1. activity of ltv1 [mutant phenotype: PMID 34692673]
   is causally upstream of or within cartilage morphogenesis [mutant phenotype: PMID 34692673]
2. activity of ltv1 [mutant phenotype: PMID 34692673]
   is causally upstream of or within digestive system development [mutant phenotype: PMID 34692673]
3. activity of ltv1 [mutant phenotype: PMID 34692673]
   is causally upstream of or within definitive hemopoiesis [mutant phenotype: PMID 34692673]
4. activity of ltv1 [mutant phenotype: PMID 34692673]
   is causally upstream of or within rRNA processing [mutant phenotype: PMID 34692673]
Other statements:
- definitive hemopoiesis
- digestive system development
- ltv1
- molecular_function

Gene products: ltv1

Model: Digestive system development enabled by ltv1 Drer